Curated chemical-gene interactions, Comparative Toxicogenomics Database
Organism: Rattus norvegicus

Interactions in context:
- [the compound co-treated with Ceruletide] results in decreased activity of CASP3 protein (PMID 18832452)
- the compound inhibits the reaction [[Escin affects the susceptibility to Calcium] which results in increased phosphorylation of MYL9 protein] (PMID 29660437)
- the compound inhibits the reaction [[Escin affects the susceptibility to Guanosine 5'-O-(3-Thiotriphosphate)] which results in increased phosphorylation of MYL9 protein] (PMID 29660437)
- the compound inhibits the reaction [15-Hydroxy-11 alpha,9 alpha-(epoxymethano)prosta-5,13-dienoic Acid results in increased phosphorylation of PPP1R12A protein] (PMID 29660437)
- the compound inhibits the reaction [[Escin affects the susceptibility to Guanosine 5'-O-(3-Thiotriphosphate)] which results in increased localization of RHOA protein] (PMID 29660437)

Effects on cell and tissue processes:
- [the compound co-treated with Ceruletide] results in increased apoptotic DNA fragmentation, in Pancreas (PMID 18832452)
- [the compound co-treated with Ceruletide] results in increased apoptotic process, in Pancreas (PMID 18832452)
- [acetosulfame affects bile acid metabolic process] which results in decreased abundance of the compound, in Plasma (PMID 35588986)
- [Cholic Acid affects bile acid metabolic process] which results in increased abundance of the compound, in Ileum, Gastrointestinal Contents (PMID 35584729)
- obeticholic acid inhibits the reaction [[Isoniazid results in increased bile acid metabolic process] which results in increased abundance of the compound], in Liver (PMID 32673658)
- the compound results in increased histamine secretion mediated by immunoglobulin, in Capillaries (PMID 1712330)
- [paclobutrazol affects linoleic acid metabolic process] which results in decreased abundance of the compound, in Serum (PMID 35298131)
- [the compound co-treated with Ceruletide] results in increased membrane lipid catabolic process, in Pancreas (PMID 18832452)
- [Thioacetamide affects regulation of bile acid metabolic process] which results in decreased abundance of the compound, in Serum (PMID 26222700)
- [Soot affects regulation of metabolic process] which results in decreased abundance of the compound, in Serum (PMID 31437482)
- [the compound co-treated with Ceruletide] results in increased response to oxidative stress, in Pancreas (PMID 18832452)
- [colistinmethanesulfonic acid affects steroid metabolic process] which results in decreased abundance of the compound, in Liver (PMID 35189178)

Compound: Glycodeoxycholic Acid (MeSH D006002)
